Possible Homo sapiens genes, matched automatically to the figure's text: BMP6, GATA4, BMP2, BMP4, BMP5, GDF5, NOG, BMP7, BMPR1A, NKX2-5, GDF6

Caption: In silico analysis of Noggin interactions with other proteins. Noggin has been known to inhibit BMP signaling through binding to several BMPs. The protein-protein interactions of Noggin were searched in STRING database (http://string-db.org/). The results obtained from STRING predicted the interaction of Noggin with proteins BMP-2, BMP-4, BMP-5, BMP-6 and BMP-7
Paper: Down-regulation of nestin in mesenchymal stem cells derived from peripheral blood through blocking bone morphogenesis pathway. Zahra Fazeli, et al. J Cell Commun Signal. 2016 Dec;10(4):273-282. PMC5143318, F7
Pathway figure: In silico analysis of Noggin interactions with other proteins
